MNXR167327: reaction in the MetaNetX namespace

Reaction: CoA (MNXM727276) + 1-hexadecanoyl-2-(9Z,12Z-octadecadienoyl)-sn-glycero-3-phospho-L-serine (MNXM78611) = (9Z,12Z)-octadecadienoyl-CoA (MNXM735506) + 1-hexadecanoyl-sn-glycero-3-phospho-L-serine (MNXM78597)
Mass and charge balanced.
Compounds:
- CoA (MNXM727276; chebi:57287), C21H32N7O16P3S, charge -4, SMILES CC(C)(COP(=O)([O-])OP(=O)([O-])OC[C@H]1O[C@@H](N2C=NC3=C2N=CN=C3N)[C@H](O)[C@@H]1OP(=O)([O-])[O-])[C@@H](O)C(=O)NCCC(=O)NCCS
- 1-hexadecanoyl-2-(9Z,12Z-octadecadienoyl)-sn-glycero-3-phospho-L-serine (MNXM78611; chebi:75031), C40H73NO10P, charge -1, SMILES CCCCC/C=C\C/C=C\CCCCCCCC(=O)O[C@H](COC(=O)CCCCCCCCCCCCCCC)COP(=O)([O-])OC[C@H]([NH3+])C(=O)[O-]
- (9Z,12Z)-octadecadienoyl-CoA (MNXM735506; chebi:57383), C39H62N7O17P3S, charge -4, SMILES CCCCC/C=C\C/C=C\CCCCCCCC(=O)SCCNC(=O)CCNC(=O)[C@H](O)C(C)(C)COP(=O)([O-])OP(=O)([O-])OC[C@H]1O[C@@H](N2C=NC3=C2N=CN=C3N)[C@H](O)[C@@H]1OP(=O)([O-])[O-]
- 1-hexadecanoyl-sn-glycero-3-phospho-L-serine (MNXM78597; chebi:75020), C22H43NO9P, charge -1, SMILES CCCCCCCCCCCCCCCC(=O)OC[C@@H](O)COP(=O)([O-])OC[C@H]([NH3+])C(=O)[O-]

The same reaction in each source database:
- Rhea 37535: 1-hexadecanoyl-sn-glycero-3-phospho-L-serine + (9Z,12Z)-octadecadienoyl-CoA = 1-hexadecanoyl-2-(9Z,12Z-octadecadienoyl)-sn-glycero-3-phospho-L-serine + CoA
